Reaction: aurachin C:NADH:oxygen oxidoreductase (4-hydroxy-2-methyl-3-oxo-4-farnesyl-3,4-dihydroquinoline-1-oxide-forming)
KEGG reaction R11382

Equation:
Aurachin C + NADH + H+ + Oxygen <=> 4-Hydroxy-2-methyl-3-oxo-4-[(2E,6E)-farnesyl]-3,4-dihydroquinoline 1-oxide + NAD+ + H2O

Compounds:
- H2O (C00001, H2O)
- NAD+ (C00003, C21H28N7O14P2)
- NADH (C00004, C21H29N7O14P2)
- Oxygen (C00007, O2)
- H+ (C00080, H)
- 4-Hydroxy-2-methyl-3-oxo-4-[(2E,6E)-farnesyl]-3,4-dihydroquinoline 1-oxide (C21141, C25H33NO3)
- Aurachin C (C21330, C25H33NO2)

Substrate-product pairs:
- 4-Hydroxy-2-methyl-3-oxo-4-[(2E,6E)-farnesyl]-3,4-dihydroquinoline 1-oxide / Aurachin C (RC03422)

Pathways:
- Biosynthesis of various antibiotics (map00998)
- Metabolic pathways (map01100)
- Biosynthesis of secondary metabolites (map01110)

Modules:
- Aurachin biosynthesis, anthranilate => aurachin A (M00848)

Enzymes:
- aurachin C monooxygenase/isomerase (EC 1.14.13.222)

Orthologs:
- aurachin C monooxygenase/isomerase (auaG, K21272)

Comment:
- two-step reaction (see R11384+R11386)

Cross-references:
- RHEA: 49003
